One subsystem of yeast-GEM, a genome-scale metabolic model of Saccharomyces cerevisiae S288C, version 9.1.1: 88 reactions and 21 genes.

reaction | equation | compartment | EC | gene rule | PMID
IPS phospholipase C | H2O + mannosylinositol phosphorylceramide A (C24) -> ceramide-1 (C24) + mannose-1D-myo-inositol 1-phosphate | endoplasmic reticulum | 3.1.4.- | ISC1 | 11006294, 18296751
ceramide-1 hydroxylase (24C) | ceramide-1 (C24) + H+ + NADPH + oxygen -> ceramide-2 (C24) + H2O + NADP(+) | endoplasmic reticulum | 1.-.-.- | SUR2 | 18296751, 9368039
ceramide-3 synthase (24C) | ceramide-2 (C24) + H+ + NADPH + oxygen -> ceramide-3 (C24) + H2O + NADP(+) | endoplasmic reticulum | 1.-.-.- | SCS7 | 18296751, 9368039
ceramide-4 synthase (24C) | ceramide-3 (C24) + H+ + NADPH + oxygen -> ceramide-4 (C24) + H2O + NADP(+) | endoplasmic reticulum | 1.-.-.- | SCS7 | 18296751, 9368039
dihydroceramidase | ceramide-2 (C24) + H2O -> lignoceric acid + phytosphingosine | endoplasmic reticulum | 3.5.1.- | YDC1 | 10900202, 18296751
dihydroceramidase | lignoceric acid + sphinganine <-> ceramide-1 (C24) + H2O | endoplasmic reticulum | 3.5.1.- | YDC1 | 10900202, 18296751
ceramide-1 hydroxylase (24C) | ceramide-1 (C24) + H+ + NADPH + oxygen -> ceramide-2' (C24) + H2O + NADP(+) | endoplasmic reticulum | 1.-.-.- | SCS7 | 18296751, 9368039
phytoceramidase | lignoceric acid + phytosphingosine -> ceramide-2 (C24) + H2O | endoplasmic reticulum | 3.5.1.- | YPC1 | 10702247, 18296751
ceramide-2 synthase (24C) | phytosphingosine + tetracosanoyl-CoA -> ceramide-2 (C24) + CoA + H+ | endoplasmic reticulum | 2.3.1.24 | LAC1 and LAG1 and LIP1 | 11387200, 15692566, 18296751
ceramide-2 synthase (26C) | hexacosanoyl-CoA + phytosphingosine -> ceramide-2 (C26) + CoA + H+ | endoplasmic reticulum | 2.3.1.24 | LAC1 and LAG1 and LIP1 | 11387200, 15692566, 18296751
ceramide-3 synthase (26C) | ceramide-2 (C26) + H+ + NADPH + oxygen -> ceramide-3 (C26) + H2O + NADP(+) | endoplasmic reticulum | 1.-.-.- | SCS7 | 18296751, 9368039
ceramide-4 synthase (26C) | ceramide-3 (C26) + H+ + NADPH + oxygen -> ceramide-4 (C26) + H2O + NADP(+) | endoplasmic reticulum | 1.-.-.- | SCS7 | 18296751, 9368039
dihydroceramidase | ceramide-2 (C26) + H2O -> cerotic acid + phytosphingosine | endoplasmic reticulum | 3.5.1.- | YDC1 | 10900202, 18296751
dihydroceramidase | cerotic acid + sphinganine <-> ceramide-1 (C26) + H2O | endoplasmic reticulum | 3.5.1.- | YDC1 | 10900202, 18296751
ceramide-1 hydroxylase (26C) | ceramide-1 (C26) + H+ + NADPH + oxygen -> ceramide-2 (C26) + H2O + NADP(+) | endoplasmic reticulum | 1.-.-.- | SUR2 | 18296751, 9368039
ceramide-1 hydroxylase (26C) | ceramide-1 (C26) + H+ + NADPH + oxygen -> ceramide-2' (C26) + H2O + NADP(+) | endoplasmic reticulum | 1.-.-.- | SCS7 | 18296751, 9368039
sphingolipid long chain base kinase (phytosphingosine) | ATP + phytosphingosine -> ADP + H+ + phytosphingosine 1-phosphate | endoplasmic reticulum | 2.7.1.91 | LCB5 or LCB4 | 18296751, 9677363
Phytosphingosine phosphate lyase | phytosphingosine 1-phosphate -> 2-hydroxyhexadecanal + O-phosphoethanolamine | endoplasmic reticulum | 4.1.2.27 | DPL1 | 18296751, 9334171
sphingoid base-phosphate phosphatase (phytosphingosine 1-phosphate) | H2O + phytosphingosine 1-phosphate -> phosphate + phytosphingosine | endoplasmic reticulum | 3.1.3.- | LCB3 or YSR3 | 18296751, 9353337, 9419344
IPS phospholipase C | H2O + mannosylinositol phosphorylceramide A (C26) -> ceramide-1 (C26) + mannose-1D-myo-inositol 1-phosphate | endoplasmic reticulum | 3.1.4.- | ISC1 | 11006294, 18296751
IPS phospholipase C | H2O + mannosylinositol phosphorylceramide B' (C24) -> ceramide-2' (C24) + mannose-1D-myo-inositol 1-phosphate | endoplasmic reticulum | 3.1.4.- | ISC1 | 11006294, 18296751
IPS phospholipase C | H2O + mannosylinositol phosphorylceramide B' (C26) -> ceramide-2' (C26) + mannose-1D-myo-inositol 1-phosphate | endoplasmic reticulum | 3.1.4.- | ISC1 | 11006294, 18296751
IPS phospholipase C | H2O + mannosylinositol phosphorylceramide B (C24) -> ceramide-2 (C24) + mannose-1D-myo-inositol 1-phosphate | endoplasmic reticulum | 3.1.4.- | ISC1 | 11006294, 18296751
IPS phospholipase C | H2O + mannosylinositol phosphorylceramide B (C26) -> ceramide-2 (C26) + mannose-1D-myo-inositol 1-phosphate | endoplasmic reticulum | 3.1.4.- | ISC1 | 11006294, 18296751
IPS phospholipase C | H2O + mannosylinositol phosphorylceramide C (C24) -> ceramide-3 (C24) + mannose-1D-myo-inositol 1-phosphate | endoplasmic reticulum | 3.1.4.- | ISC1 | 11006294, 18296751
IPS phospholipase C | H2O + mannosylinositol phosphorylceramide C (C26) -> ceramide-3 (C26) + mannose-1D-myo-inositol 1-phosphate | endoplasmic reticulum | 3.1.4.- | ISC1 | 11006294, 18296751
IPS phospholipase C | H2O + mannosylinositol phosphorylceramide D (C24) -> ceramide-4 (C24) + mannose-1D-myo-inositol 1-phosphate | endoplasmic reticulum | 3.1.4.- | ISC1 | 11006294, 18296751
IPS phospholipase C | H2O + mannosylinositol phosphorylceramide D (C26) -> ceramide-4 (C26) + mannose-1D-myo-inositol 1-phosphate | endoplasmic reticulum | 3.1.4.- | ISC1 | 11006294, 18296751
IPS phospholipase C | H2O + inositol phosphomannosylinositol phosphoceramide A (C24) -> ceramide-1 (C24) + mannose-(1D-myo-inositol 1-phosphate)2 | endoplasmic reticulum | 3.1.4.- | ISC1 | 11006294, 18296751
IPS phospholipase C | H2O + inositol phosphomannosylinositol phosphoceramide A (C26) -> ceramide-1 (C26) + mannose-(1D-myo-inositol 1-phosphate)2 | endoplasmic reticulum | 3.1.4.- | ISC1 | 11006294, 18296751
IPS phospholipase C | H2O + inositol phosphomannosylinositol phosphoceramide B' (C24) -> ceramide-2' (C24) + mannose-(1D-myo-inositol 1-phosphate)2 | endoplasmic reticulum | 3.1.4.- | ISC1 | 11006294, 18296751
IPS phospholipase C | H2O + inositol phosphomannosylinositol phosphoceramide B' (C26) -> ceramide-2' (C26) + mannose-(1D-myo-inositol 1-phosphate)2 | endoplasmic reticulum | 3.1.4.- | ISC1 | 11006294, 18296751
IPS phospholipase C | H2O + inositol phosphomannosylinositol phosphoceramide B (C24) -> ceramide-2 (C24) + mannose-(1D-myo-inositol 1-phosphate)2 | endoplasmic reticulum | 3.1.4.- | ISC1 | 11006294, 18296751
IPS phospholipase C | H2O + inositol phosphomannosylinositol phosphoceramide B (C26) -> ceramide-2 (C26) + mannose-(1D-myo-inositol 1-phosphate)2 | endoplasmic reticulum | 3.1.4.- | ISC1 | 11006294, 18296751
IPS phospholipase C | H2O + inositol phosphomannosylinositol phosphoceramide C (C24) -> ceramide-3 (C24) + mannose-(1D-myo-inositol 1-phosphate)2 | endoplasmic reticulum | 3.1.4.- | ISC1 | 11006294, 18296751
IPS phospholipase C | H2O + inositol phosphomannosylinositol phosphoceramide C (C26) -> ceramide-3 (C26) + mannose-(1D-myo-inositol 1-phosphate)2 | endoplasmic reticulum | 3.1.4.- | ISC1 | 11006294, 18296751
IPS phospholipase C | H2O + inositol phosphomannosylinositol phosphoceramide D (C24) -> ceramide-4 (C24) + mannose-(1D-myo-inositol 1-phosphate)2 | endoplasmic reticulum | 3.1.4.- | ISC1 | 11006294, 18296751
IPS phospholipase C | H2O + inositol phosphomannosylinositol phosphoceramide D (C26) -> ceramide-4 (C26) + mannose-(1D-myo-inositol 1-phosphate)2 | endoplasmic reticulum | 3.1.4.- | ISC1 | 11006294, 18296751
IPS phospholipase C | H2O + inositol-P-ceramide A (C24) -> 1D-myo-inositol 3-phosphate + ceramide-1 (C24) + 2 H+ | mitochondrion | 3.1.4.- | ISC1 | 17880915, 18296751
IPS phospholipase C | H2O + inositol-P-ceramide A (C26) -> 1D-myo-inositol 3-phosphate + ceramide-1 (C26) + 2 H+ | mitochondrion | 3.1.4.- | ISC1 | 17880915, 18296751
IPS phospholipase C | H2O + inositol-P-ceramide B' (C24) -> 1D-myo-inositol 3-phosphate + ceramide-2' (C24) + 2 H+ | mitochondrion | 3.1.4.- | ISC1 | 17880915, 18296751
IPS phospholipase C | H2O + inositol-P-ceramide B' (C26) -> 1D-myo-inositol 3-phosphate + ceramide-2' (C26) + 2 H+ | mitochondrion | 3.1.4.- | ISC1 | 17880915, 18296751
IPS phospholipase C | H2O + inositol-P-ceramide B (C24) -> 1D-myo-inositol 3-phosphate + ceramide-2 (C24) + 2 H+ | mitochondrion | 3.1.4.- | ISC1 | 17880915, 18296751
IPS phospholipase C | H2O + inositol-P-ceramide B (C26) -> 1D-myo-inositol 3-phosphate + ceramide-2 (C26) + 2 H+ | mitochondrion | 3.1.4.- | ISC1 | 17880915, 18296751
IPS phospholipase C | H2O + inositol-P-ceramide C (C24) -> 1D-myo-inositol 3-phosphate + ceramide-3 (C24) + 2 H+ | mitochondrion | 3.1.4.- | ISC1 | 17880915, 18296751
IPS phospholipase C | H2O + inositol-P-ceramide C (C26) -> 1D-myo-inositol 3-phosphate + ceramide-3 (C26) + 2 H+ | mitochondrion | 3.1.4.- | ISC1 | 17880915, 18296751
IPS phospholipase C | H2O + inositol-P-ceramide D (C24) -> 1D-myo-inositol 3-phosphate + ceramide-4 (C24) + 2 H+ | mitochondrion | 3.1.4.- | ISC1 | 17880915, 18296751
IPS phospholipase C | H2O + inositol-P-ceramide D (C26) -> 1D-myo-inositol 3-phosphate + ceramide-4 (C26) + 2 H+ | mitochondrion | 3.1.4.- | ISC1 | 17880915, 18296751
IPS phospholipase C | H2O + mannosylinositol phosphorylceramide A (C24) -> ceramide-1 (C24) + mannose-1D-myo-inositol 1-phosphate | mitochondrion | 3.1.4.- | ISC1 | 17880915, 18296751
IPS phospholipase C | H2O + mannosylinositol phosphorylceramide A (C26) -> ceramide-1 (C26) + mannose-1D-myo-inositol 1-phosphate | mitochondrion | 3.1.4.- | ISC1 | 17880915, 18296751
IPS phospholipase C | H2O + mannosylinositol phosphorylceramide B' (C24) -> ceramide-2' (C24) + mannose-1D-myo-inositol 1-phosphate | mitochondrion | 3.1.4.- | ISC1 | 17880915, 18296751
IPS phospholipase C | H2O + mannosylinositol phosphorylceramide B' (C26) -> ceramide-2' (C26) + mannose-1D-myo-inositol 1-phosphate | mitochondrion | 3.1.4.- | ISC1 | 17880915, 18296751
IPS phospholipase C | H2O + mannosylinositol phosphorylceramide B (C24) -> ceramide-2 (C24) + mannose-1D-myo-inositol 1-phosphate | mitochondrion | 3.1.4.- | ISC1 | 17880915, 18296751
IPS phospholipase C | H2O + mannosylinositol phosphorylceramide B (C26) -> ceramide-2 (C26) + mannose-1D-myo-inositol 1-phosphate | mitochondrion | 3.1.4.- | ISC1 | 17880915, 18296751
IPS phospholipase C | H2O + mannosylinositol phosphorylceramide C (C24) -> ceramide-3 (C24) + mannose-1D-myo-inositol 1-phosphate | mitochondrion | 3.1.4.- | ISC1 | 17880915, 18296751
IPS phospholipase C | H2O + mannosylinositol phosphorylceramide C (C26) -> ceramide-3 (C26) + mannose-1D-myo-inositol 1-phosphate | mitochondrion | 3.1.4.- | ISC1 | 17880915, 18296751
IPS phospholipase C | H2O + mannosylinositol phosphorylceramide D (C24) -> ceramide-4 (C24) + mannose-1D-myo-inositol 1-phosphate | mitochondrion | 3.1.4.- | ISC1 | 17880915, 18296751
IPS phospholipase C | H2O + mannosylinositol phosphorylceramide D (C26) -> ceramide-4 (C26) + mannose-1D-myo-inositol 1-phosphate | mitochondrion | 3.1.4.- | ISC1 | 17880915, 18296751
IPS phospholipase C | H2O + inositol phosphomannosylinositol phosphoceramide A (C24) -> ceramide-1 (C24) + mannose-(1D-myo-inositol 1-phosphate)2 | mitochondrion | 3.1.4.- | ISC1 | 17880915, 18296751
IPS phospholipase C | H2O + inositol phosphomannosylinositol phosphoceramide A (C26) -> ceramide-1 (C26) + mannose-(1D-myo-inositol 1-phosphate)2 | mitochondrion | 3.1.4.- | ISC1 | 17880915, 18296751
IPS phospholipase C | H2O + inositol phosphomannosylinositol phosphoceramide B' (C24) -> ceramide-2' (C24) + mannose-(1D-myo-inositol 1-phosphate)2 | mitochondrion | 3.1.4.- | ISC1 | 17880915, 18296751
IPS phospholipase C | H2O + inositol phosphomannosylinositol phosphoceramide B' (C26) -> ceramide-2' (C26) + mannose-(1D-myo-inositol 1-phosphate)2 | mitochondrion | 3.1.4.- | ISC1 | 17880915, 18296751
IPS phospholipase C | H2O + inositol phosphomannosylinositol phosphoceramide B (C24) -> ceramide-2 (C24) + mannose-(1D-myo-inositol 1-phosphate)2 | mitochondrion | 3.1.4.- | ISC1 | 17880915, 18296751
IPS phospholipase C | H2O + inositol phosphomannosylinositol phosphoceramide B (C26) -> ceramide-2 (C26) + mannose-(1D-myo-inositol 1-phosphate)2 | mitochondrion | 3.1.4.- | ISC1 | 17880915, 18296751
IPS phospholipase C | H2O + inositol phosphomannosylinositol phosphoceramide C (C24) -> ceramide-3 (C24) + mannose-(1D-myo-inositol 1-phosphate)2 | mitochondrion | 3.1.4.- | ISC1 | 17880915, 18296751
IPS phospholipase C | H2O + inositol phosphomannosylinositol phosphoceramide C (C26) -> ceramide-3 (C26) + mannose-(1D-myo-inositol 1-phosphate)2 | mitochondrion | 3.1.4.- | ISC1 | 17880915, 18296751
IPS phospholipase C | H2O + inositol phosphomannosylinositol phosphoceramide D (C24) -> ceramide-4 (C24) + mannose-(1D-myo-inositol 1-phosphate)2 | mitochondrion | 3.1.4.- | ISC1 | 17880915, 18296751
IPS phospholipase C | H2O + inositol phosphomannosylinositol phosphoceramide D (C26) -> ceramide-4 (C26) + mannose-(1D-myo-inositol 1-phosphate)2 | mitochondrion | 3.1.4.- | ISC1 | 17880915, 18296751
IPS phospholipase C | H2O + inositol-P-ceramide A (C24) -> 1D-myo-inositol 1-phosphate + ceramide-1 (C24) + 2 H+ | endoplasmic reticulum | 3.1.4.- | ISC1 | 11006294, 18296751
IPS phospholipase C | H2O + inositol-P-ceramide A (C26) -> 1D-myo-inositol 1-phosphate + ceramide-1 (C26) + 2 H+ | endoplasmic reticulum | 3.1.4.- | ISC1 | 11006294, 18296751
IPS phospholipase C | H2O + inositol-P-ceramide B' (C24) -> 1D-myo-inositol 1-phosphate + ceramide-2' (C24) + 2 H+ | endoplasmic reticulum | 3.1.4.- | ISC1 | 11006294, 18296751
IPS phospholipase C | H2O + inositol-P-ceramide B' (C26) -> 1D-myo-inositol 1-phosphate + ceramide-2' (C26) + 2 H+ | endoplasmic reticulum | 3.1.4.- | ISC1 | 11006294, 18296751
IPS phospholipase C | H2O + inositol-P-ceramide B (C24) -> 1D-myo-inositol 1-phosphate + ceramide-2 (C24) + 2 H+ | endoplasmic reticulum | 3.1.4.- | ISC1 | 11006294, 18296751
IPS phospholipase C | H2O + inositol-P-ceramide B (C26) -> 1D-myo-inositol 1-phosphate + ceramide-2 (C26) + 2 H+ | endoplasmic reticulum | 3.1.4.- | ISC1 | 11006294, 18296751
IPS phospholipase C | H2O + inositol-P-ceramide C (C24) -> 1D-myo-inositol 1-phosphate + ceramide-3 (C24) + 2 H+ | endoplasmic reticulum | 3.1.4.- | ISC1 | 11006294, 18296751
IPS phospholipase C | H2O + inositol-P-ceramide C (C26) -> 1D-myo-inositol 1-phosphate + ceramide-3 (C26) + 2 H+ | endoplasmic reticulum | 3.1.4.- | ISC1 | 11006294, 18296751
IPS phospholipase C | H2O + inositol-P-ceramide D (C24) -> 1D-myo-inositol 1-phosphate + ceramide-4 (C24) + 2 H+ | endoplasmic reticulum | 3.1.4.- | ISC1 | 11006294, 18296751
IPS phospholipase C | H2O + inositol-P-ceramide D (C26) -> 1D-myo-inositol 1-phosphate + ceramide-4 (C26) + 2 H+ | endoplasmic reticulum | 3.1.4.- | ISC1 | 11006294, 18296751
serine palmitotransferase | H+ + L-serine + palmitoyl-CoA -> 3-ketosphinganine + CO2 + CoA | endoplasmic reticulum | 2.3.1.50 | LCB1 and SAC1 and LCB2 and ORM1 and ORM2 and TSC3 | 10713067, 18296751, 2066332, 8058731
3-dehydrosphinganine reductase | 3-ketosphinganine + H+ + NADPH -> NADP(+) + sphinganine | endoplasmic reticulum | 1.1.1.102 | TSC10 | 18296751, 9804843
ceramide-1 synthase (24C) | sphinganine + tetracosanoyl-CoA -> ceramide-1 (C24) + CoA + H+ | endoplasmic reticulum | 2.3.1.24 | LAC1 and LAG1 and LIP1 | 11387200, 15692566, 18296751
ceramide-1 synthase (26C) | hexacosanoyl-CoA + sphinganine -> ceramide-1 (C26) + CoA + H+ | endoplasmic reticulum | 2.3.1.24 | LAC1 and LAG1 and LIP1 | 11387200, 15692566, 18296751
phytosphingosine synthesis | H+ + NADPH + oxygen + sphinganine -> H2O + NADP(+) + phytosphingosine | endoplasmic reticulum | 1.-.-.- | SUR2 | 18296751, 9368039
sphingolipid long chain base kinase (sphinganine) | ATP + sphinganine -> ADP + H+ + sphinganine 1-phosphate | endoplasmic reticulum | 2.7.1.91 | LCB5 or LCB4 | 18296751, 9677363
sphinganine phosphate lyase | sphinganine 1-phosphate -> hexadecanal + O-phosphoethanolamine | endoplasmic reticulum | 4.1.2.27 | DPL1 | 18296751, 9334171
sphingoid base-phosphate phosphatase (sphinganine 1-phosphatase) | H2O + sphinganine 1-phosphate -> phosphate + sphinganine | endoplasmic reticulum | 3.1.3.- | LCB3 or YSR3 | 18296751, 9353337, 9419344
2-Propyn-1-al:NAD+ oxidoreductase | H2O + NAD + 2-Propynal <-> 2 H+ + NADH + Propynoate | cytoplasm | 1.2.1.3 | HFD1 | -
3alpha,7alpha-Dihydroxy-5beta-cholestan-26-al:NAD+ oxidoreductase | H2O + NAD + 3alpha,7alpha-Dihydroxy-5beta-cholestan-26-al <-> 2 H+ + NADH + 3alpha,7alpha-Dihydroxy-5beta-cholestanate | cytoplasm | 1.2.1.3 | HFD1 | -

Subsystem: Sphingolipid metabolism